Purine Deoxyribonucleotide De Novo Biosynthesis

ModelSEED biochemistry holds 11 reactions in this class.

Broader classes: Purine Nucleotide De Novo Biosynthesis; 2'-Deoxyribonucleotide Biosynthesis; Purine Nucleotide Biosynthesis; Nucleoside and Nucleotide Biosynthesis

Narrower classes: Adenosine Deoxyribonucleotide De Novo Biosynthesis; Guanosine Deoxyribonucleotide De Novo Biosynthesis

Pathways whose reactions all fall in this class (4):
- adenosine deoxyribonucleotides de novo biosynthesis (3 reactions)
- adenosine deoxyribonucleotides de novo biosynthesis II (6 reactions)
- guanosine deoxyribonucleotides de novo biosynthesis I (2 reactions)
- guanosine deoxyribonucleotides de novo biosynthesis II (5 reactions)